Category: Vasoactive intestinal peptide family receptors
Organism: Homo sapiens
Source: HGNC, mainclass

Members (3):
1. ADCYAP1R1, VIPR1, VIPR2